EC 1.4.3.4: monoamine oxidase (BRENDA) (part 7 of 32)

Inhibitors (-) (continued):
- naphthylisopropylamine and N-benzylamphetamine derivatives as monoamine oxidase inhibitors of isozymes MAO-A and MAO-B, molecular docking, overview. Replacement of the phenyl ring of amphetamine derivatives by a naphthalene system resulted in more potent compounds results in increased electron-donating capacity and size of the aromatic moiety; naphthylisopropylamine and N-benzylamphetamine derivatives as monoamine oxidase inhibitors of isozymes MAO-B, molecular docking, overview. Replacement of the phenyl ring of amphetamine derivatives by a naphthalene system resulted in more potent compounds results in increased electron-donating capacity and size of the aromatic moiety. No inhibition of MAOB by N-4-methoxybenzyl-(4-methylthioamphetamine) hydrochloride, N-4-butoxybenzyl-(4-methylthioamphetamine) hydrochloride, and N-4-benzyloxybenzyl-(4-methylthioamphetamine) hydrochloride; Rattus norvegicus [Vilches-Herrera 2009]
- nitroindazole isomers are good hydroxyl radical scavengers and inhibhit MPTP neurotoxin oxidation by MAO. Compounds 4, 5, 6, 7, 8, 9, 10, and 11 are poor inhibitors; Homo sapiens [BRENDA reference 712076]
- no inhibhition of MAO-A by selegiline; no inhibition of MAO-B by clorgyline; Rattus norvegicus [Perez-Neri 2009]
- no inhibition by 4-hydroxy-3-methoxyophenylethyl alcohol, ethyl-4-hydroxy-3-methoxyphenylacetate, metanephrine, 3,4-dimethoxy-5-hydroxybenzaldehyde and 3-methoxyphenol; Homo sapiens [Tao 2005]
- no inhibition by Mesobuthus gibbosus venom peptide; Homo sapiens, Rattus norvegicus [Ucar 2005]
- no inhibition by catechin and cyanidin; no inhibitipon by catechin and cyanidin; Homo sapiens [Herraiz 2018]
- no inhibition of MAO-A by farnesol, chlorostyrylcaffeine, and 1,4-diphenyl-2-butene; not inhibited by farnesol, chlorostyrylcaffeine and 1,4-diphenyl-2-butene; Rattus norvegicus [Wang 2009b]
- no inhibition of monoamine oxidase A: trans,trans-farnesol, 8-(3-chlorostyryl)caffeine, 1,4-diphenyl-2-butene; Homo sapiens [Hubalek 2005]
- no inhibition of monoamine oxidase B: isatin, trans,trans-farnesol, 8-(3-chlorostyryl)caffeine or 1,4-diphenyl-2-butene; Ovis aries [Hubalek 2005]
- no inhibition of monoamine oxidase B: trans,trans-farnesol, 8-(3-chlorostyryl)caffeine or 1,4-diphenyl-2-butene; Bos taurus [Hubalek 2005]
- no inhibition: 1,4-diphenyl-2-butene and chlorostyrylcaffeine; Homo sapiens, Rattus norvegicus [Wang 2007]
- no inhibition: 1-thiocarbamoyl-3-phenyl-5-(3,4-dimethoxyphenyl)-4,5-dihydro-1H-pyrazole, thiocarbamoyl-3-phenyl-5-(2-chloro-3,4-dimethoxyphenyl)-4,5-dihydro-1H-pyrazole; Rattus norvegicus [Palaska 2008]
- not inhibited by 100 mM semicarbazide; Pelophylax ridibundus, Rana temporaria [Yagodina 2010]
- not inhibited by D-amphetamine, farnesol, safinamide, 1,4-diphenyl-1,3-butadiene, and 1,4-diphenyl-2-butene; Danio rerio [Aldeco 2011]
- overview: selective inhibitors of form A and B; Rattus norvegicus [Youdim 1987]
- potent reversible pteridine-2,4-dione analogue inhibitor development and synthesis, molecular modelling of MAO-B ligand binding, overview; Papio sp. [Prins 2009]
- recombinant enzyme obtained from a Baculovirus expression system is validated as convenient enzyme source for MAO B inhibitor screening; Homo sapiens [Novaroli 2005]
- successful SRY knockdown inhibits MAO A catalytic activity by 45%; Homo sapiens [Wu 2009]
- synthesis and inhibhitory potencies of (E)-styrylisatin analogues on the enzyme, overview. No inhibition of MAO-A by (E)-8-(3-chlorostyryl)caffeine; synthesis and inhibhitory potencies of (E)-styrylisatin analogues on the enzyme, overview. The (E)-5-styrylisatin analogue binds more tightly than the (E)-6 analogue although the latter exhibits the highest MAO-B selectivity; Homo sapiens [Van der Walt 2009]
- synthesis and molecular modeling of selective monoamine oxidase inhibitors from a 2-thiazolylhydrazyne scaffold, structure-activity relationships, overview. No or poor activity against MAO-A with 1-(4-(3-methoxyphenyl)thiazol-2-yl)-2-(1-(pyridin-2-yl)-ethylidene)hydrazine, and 1-(4-(3-methoxyphenyl)thiazol-2-yl)-2-(1-(naphthalen-2-yl)ethylidene)hydrazine, and against MAO-B with 5, 1-(4-(3-methoxyphenyl)thiazol-2-yl)-2-(1-(pyridin-2-yl)-ethylidene)hydrazine, 1-(4-(3-methoxyphenyl)thiazol-2-yl)-2-(naphthalen-1-ylmethylene)hydrazine, 1-(4-(3-methoxyphenyl)thiazol-2-yl)-2-(1-(naphthalen-2-yl)ethylidene)hydrazine, and 1-(4-(3-methoxyphenyl)thiazol-2-yl)-2-(benzodioxol-5-ylmethylene)-hydrazine; Homo sapiens [Chimenti 2010b]
- synthesis and molecular modeling of some hexahydroindazole derivatives as potent monoamine oxidase inhibitors, overview; Rattus norvegicus [Goekhan-Kelekci 2009]
- synthesis of 3-aryl-4,5-dihydropyrazole-1-carbothioamide derivatives and evaluation of their monoamine oxidase inhibitory activity, ligand docking and mechanism of inhibition, molecular modelling, overview. Comparison with 1-thiocarbamoyl-3,5-diaryl-4,5-dihydro-(1H)-pyrazole and 2-thiazolyl hydrazones, overview. No or poor inhibition of MAO-A by all compounds tested, no inhibition of MAO-B by compounds 1-thiocarbamoyl-3-(4-fluorophenyl)-4,5-dihydropyrazole, 1-thiocarbamoyl-3-(3-methylphenyl)-4,5-dihydropyrazole, 1-thiocarbamoyl-3-(2-methylphenyl)-4,5-dihydropyrazole, 1-thiocarbamoyl-3-(3-methoxyphenyl)-4,5-dihydropyrazole, 1-thiocarbamoyl-3-(2,4-dichlorophenyl)-4,5-dihydropyrazole, 1-thiocarbamoyl-3-(thiophen-2-yl)-4,5-dihydropyrazole, 1-(N-methylthiocarbamoyl)-3-(2-methylphenyl)-4,5-dihydropyrazole, 1-(N-methylthiocarbamoyl)-3-(thiophen-2-yl)-4,5-dihydropyrazole, 1-(N-methylthiocarbamoyl)-3-(4-fluorophenyl)-4-methyl-4,5-dihydropyrazole, 1-thiocarbamoyl-3-(4-fluorophenyl)-4-methyl-4,5-dihydropyrazole, 1-(N-methylthiocarbamoyl)-3-(4-methylphenyl)-4-methyl-4,5-dihydropyrazole, 1-thiocarbamoyl-3-(4-methylphenyl)-4-methyl-4,5-dihydropyrazole, 1-(N-methylthiocarbamoyl)-3-phenyl-4-methyl-4,5-dihydropyrazole, 1-thiocarbamoyl-3-phenyl-4-methyl-4,5-dihydropyrazole, and 1-thiocarbamoyl-3-(4-chlorophenyl)-4-methyl-4,5-dihydropyrazole; Homo sapiens [Maccioni 2010]
- synthesis of mechanism-based substituted trans-2-arylcyclopropylamine inhibitors, overview. No inhibition by 7; synthesis of mechanism-based substituted trans-2-arylcyclopropylamine inhibitors, overview. No inhibition by 7; Homo sapiens [Gooden 2008]
- synthesis, molecular modeling, and selective inhibitory activity against human monoamine oxidases of 3-carboxamido-7-substituted coumarins, molecular modeling, overview; Homo sapiens [Chimenti 2009a]
- the active site cavities in rat MAOs are significantly different compared to those in the two human enzymes, which correlates with the differences in the inhibitor specificities between human and rat MAOs; the active site cavities in rat MAOs are significantly different compared to those in the two human enzymes, which correlates with the differences in the inhibitor specificities between human and rat MAOs; Homo sapiens, Rattus norvegicus [Upadhyay 2008a]
- the enzyme is not inhibited by semicarbazide; Neogale vison, Rattus norvegicus [Iagodina 2008]
- the enzyme is not suppressed by 10 mM semicarbazide; Katsuwonus pelamis [Basova 2013b]
- the inhibitors show no neuroprotective effects in female scrapie-infected hamsters, overview; Mesocricetus auratus [Adjou 2008]
- (+)-amphetamine (reversible competitive inhibitor); Homo sapiens [Ramsay 2011]
- (+/-)-6-hydroxytrypargine (an indolylalkaloid toxin enzyme inhibitor from the venom of the colonial spider Parawixia bistriata, synthesized by reaction of 5-hydroxytryptamine hydrochloride with N-(3-[1,3]dioxolan-2-yl-propyl)-guanidine sulfate, overview); Homo sapiens [Saidemberg 2009]
- (-)-deprenyl; Rattus norvegicus [MacKenzie 2008b]
- (-)-L-deprenyl; Rattus norvegicus [Pisani 2013]
- (1E,2E)-3-(furan-2-yl)-N-(prop-2-yn-1-yl)prop-2-en-1-imine; Homo sapiens [Jia 2010]
- (1R,2R)-(-)-psi-ephedrine (IC50 for soluble enzyme: 5.03 mM, IC50 for immobilized enzyme: 88 mM, monoamine oxidase B; IC50 for soluble enzyme: 5.35 mM, IC50 for immobilized enzyme: 14.86 mM, monoamine oxidase A); Homo sapiens [Markoglou 2004]
- (1S,2S)-(+)-psi-ephedrine (IC50 for soluble enzyme: 0.88 mM, IC50 for immobilized enzyme: 1.77 mM, monoamine oxidase A; IC50 for soluble enzyme: 10 mM, IC50 for immobilized enzyme: 234 mM, monoamine oxidase B); Homo sapiens [Markoglou 2004]
- (1Z)-2-methylcyclohexanone (4-phenyl-1,3-thiazol-2-yl)hydrazone (pKi: 7.39); Homo sapiens [Chimenti 2007]
- (2-methylprop-2-en-1-yl)hydrazine; Homo sapiens [Dunkel 2008]
- (2-phenylprop-2-en-1-yl)hydrazine; Homo sapiens [Dunkel 2008]
- (2E)-1,3-diphenylprop-2-en-1-one; Homo sapiens [Chimenti 2009b]
- (2E)-1-(2-hydroxy-4-[(3-methylbut-2-en-1-yl)oxy]phenyl)-3-(4-methoxyphenyl)prop-2-en-1-one; Homo sapiens [Chimenti 2009b]
- (2E)-1-(2-hydroxy-4-[(3-methylbut-2-en-1-yl)oxy]phenyl)-3-(4-methylphenyl)prop-2-en-1-one; Homo sapiens [Chimenti 2009b]
- (2E)-1-(2-hydroxy-4-[(3-methylbut-2-en-1-yl)oxy]phenyl)-3-phenylprop-2-en-1-one; Homo sapiens [Chimenti 2009b]
- (2E)-1-(4-methoxyphenyl)-3-[2-(trifluoromethyl)phenyl]prop-2-en-1-one (competitive inhibition); Homo sapiens [Mathew 2015]
- (2E)-1-(4-methoxyphenyl)-3-[4-(trifluoromethyl)phenyl]prop-2-en-1-one (competitive inhibition); Homo sapiens [Mathew 2015]
- (2E)-1-[4-(benzyloxy)phenyl]-3-(4-chlorophenyl)prop-2-en-1-one; Homo sapiens [Chimenti 2009b]
- (2E)-2-[(1H-indol-3-yl)methylidene]hydrazine-1-carboxamide (0.1 mM, pH 7.4, 10% inhibition; 0.1 mM, pH 7.4, 43% inhibition); Homo sapiens [Qazi 2021]
- (2E)-2-[(2-chloro-3-methoxyphenyl)methylidene]hydrazine-1-carboxamide (0.1 mM, pH 7.4, 17% inhibition); Homo sapiens [Qazi 2021]
- (2E)-2-[(5-chloro-2-hydroxy-3-iodophenyl)methylidene]hydrazine-1-carbothioamide (0.1 mM, pH 7.4, 32% inhibition); Homo sapiens [Qazi 2021]
- (2E)-2-[(5-chloro-2-hydroxy-3-iodophenyl)methylidene]hydrazine-1-carboxamide; Homo sapiens [Qazi 2021]
- (2E)-2-[1-(2,4,5-trifluorophenyl)ethylidene]hydrazine-1-carboxamide (0.1 mM, pH 7.4, 23% inhibition); Homo sapiens [Qazi 2021]
- (2E)-2-[1-(2,4-dihydroxy-5-nitrophenyl)ethylidene]hydrazine-1-carboxamide (0.1 mM, pH 7.4, 30% inhibition; 0.1 mM, pH 7.4, 8% inhibition); Homo sapiens [Qazi 2021]
- (2E)-2-[1-(4-chloro-3-nitrophenyl)ethylidene]hydrazine-1-carboxamide (0.1 mM, pH 7.4, 13% inhibition; 0.3% inhibition); Homo sapiens [Qazi 2021]
- (2E)-2-[1-(4-iodophenyl)ethylidene]hydrazine-1-carboxamide (0.1 mM, pH 7.4, 25% inhibition); Homo sapiens [Qazi 2021]
- (2E)-2-[1-[3-(dihydroxyamino)-4-methoxyphenyl]ethylidene]hydrazine-1-carboxamide (0.1 mM, pH 7.4, 19% inhibition; 0.1 mM, pH 7.4, 37.2% inhibition); Homo sapiens [Qazi 2021]
- (2E)-2-[6-[(3-chlorobenzyl)oxy]-1-benzofuran-3(2H)-ylidene]-N-methylacetamide; Rattus norvegicus [Pisani 2013]
- (2E)-3-(2-fluorophenyl)-1-(4-methoxyphenyl)prop-2-en-1-one (competitive inhibition); Homo sapiens [Mathew 2015]
- (2E)-3-(3-chlorophenyl)-N-(2-methyl-1H-indol-5-yl)prop-2-enamide; Homo sapiens [Prins 2010]
- (2E)-3-(3-fluorophenyl)-1-(4-methoxyphenyl)prop-2-en-1-one (competitive inhibition); Homo sapiens [Mathew 2015]
- (2E)-3-(4-chlorophenyl)-1-(2,4-dihydroxyphenyl)prop-2-en-1-one (inhibits MAO-A and MAO-B); Homo sapiens [Chimenti 2009b]
- (2E)-3-(4-chlorophenyl)-1-(2-hydroxy-4-[(3-methylbut-2-en-1-yl)oxy]phenyl)prop-2-en-1-one; Homo sapiens [Chimenti 2009b]
- (2E)-3-(4-chlorophenyl)-1-(2-hydroxy-4-methoxyphenyl)prop-2-en-1-one; Homo sapiens [Chimenti 2009b]
- (2E)-3-(4-chlorophenyl)-1-(2-hydroxyphenyl)prop-2-en-1-one; Homo sapiens [Chimenti 2009b]
- (2E)-3-(4-chlorophenyl)-1-(4-fluoro-2-hydroxyphenyl)prop-2-en-1-one; Homo sapiens [Chimenti 2009b]
- (2E)-3-(4-chlorophenyl)-1-(4-hydroxyphenyl)prop-2-en-1-one; Homo sapiens [Chimenti 2009b]
- (2E)-3-(4-chlorophenyl)-1-(4-methoxyphenyl)prop-2-en-1-one; Homo sapiens [Chimenti 2009b]
- (2E)-3-(4-fluorophenyl)-1-(4-methoxyphenyl)prop-2-en-1-one (competitive inhibition); Homo sapiens [Mathew 2015]
- (2E)-3-[4-(benzyloxy)phenyl]-1-(2-hydroxy-4-[(3-methylbut-2-en-1-yl)oxy]phenyl)prop-2-en-1-one; Homo sapiens [Chimenti 2009b]
- (2E)-3-[4-(benzyloxy)phenyl]-1-(4-fluorophenyl)prop-2-en-1-one; Homo sapiens [Chimenti 2009b]
- (2E)-3-[4-(benzyloxy)phenyl]-1-(4-methoxyphenyl)prop-2-en-1-one; Homo sapiens [Chimenti 2009b]
- (2E)-3-chloro-2-(6-nitro-1,3-dioxo-2,3-dihydro-1H-isoindol-5-yl)-3-(thiophen-2-yl)prop-2-enal; Homo sapiens [Chirkova 2018]
- (2E)-3-chloro-2-(6-nitro-1,3-dioxo-2,3-dihydro-1H-isoindol-5-yl)-3-phenylprop-2-enal; Homo sapiens [Chirkova 2018]
- (2E)-3-chloro-3-(4-methylphenyl)-2-(6-nitro-1,3-dioxo-2,3-dihydro-1H-isoindol-5-yl)prop-2-enal; Homo sapiens [Chirkova 2018]
- (2E)-N-(2-methyl-1H-indol-5-yl)-3-phenylprop-2-enamide; Homo sapiens [Prins 2010]
- (2E,4E)-5-(1,3-benzodioxol-5-yl)-N-(2-methylpropyl)penta-2,4-dienamide (i.e. guineensine, isolated from dried fruits of Piper longum, competitive inhibition; i.e. guineensine, isolated from dried fruits of Piper longum, competitive inhibition); Mus musculus [Lee 2008b]
- (2E,4E,12E)-13-(1,3-benzodioxol-5-yl)-N-(2-methylpropyl)trideca-2,4,12-trienamide (i.e. methylpiperate, isolated from dried fruits of Piper longum, competitive inhibition; i.e. methylpiperate, isolated from dried fruits of Piper longum, competitive inhibition); Mus musculus [Lee 2008b]
- (2E,6E)-farnesol; Homo sapiens [Edmondson 2009]
- (2R)-1-(3-methoxyphenoxy)-3-(1-methylhydrazino)propan-2-ol; Rattus norvegicus [Dunkel 2008]
- (2R)-1-cyclohexyl-N-methyl-N-(1H-pyrrol-2-ylmethyl)propan-2-amine; Bos taurus [La Regina 2007]
- (2S)-1-(3-methoxyphenoxy)-3-(1-methylhydrazino)propan-2-ol; Rattus norvegicus [Dunkel 2008]
- (2S)-2-[4-(3-fluorobenzyloxy)benzylamino]propionamide (i.e. safinamide, a potent selective and reversible MAO-B inhibitor, occurs in two polymorphic forms. Both forms are orthorhombic and regarded as conformational polymorphs due to the differences in the orientation of the 3-fluorobenzyloxy and propanamide groups. Both structures pack with layers in the ac plane, structure overview); Homo sapiens [Ravikumar 2010]
- (2S)-amphetamine; Rattus norvegicus [Luehr 2010]
- (3E)-3-[2-(ethylamino)-2-oxoethylidene]-2,3-dihydro-1-benzofuran-6-yl 3-chlorobenzenesulfonate (1% inhibition of isoform MAO-B at 0.01 mM, 14% inhibition of isoform MAO-A at 0.01 mM); Rattus norvegicus [Pisani 2013]
- (3E)-3-[2-(isopropylamino)-2-oxoethylidene]-2,3-dihydro-1-benzofuran-6-yl 3-chlorobenzenesulfonate (4% inhibition of isoform MAO-B at 0.01 mM); Rattus norvegicus [Pisani 2013]
- (3E)-3-[2-(methylamino)-2-oxoethylidene]-2,3-dihydro-1-benzofuran-6-yl 3,3,3-trifluoropropane-1-sulfonate (5% inhibition of isoform MAO-B at 0.01 mM); Rattus norvegicus [Pisani 2013]
- (3E)-3-[2-(methylamino)-2-oxoethylidene]-2,3-dihydro-1-benzofuran-6-yl 3-chlorobenzenesulfonate; Rattus norvegicus [Pisani 2013]
- (3E)-3-[2-(methylamino)-2-oxoethylidene]-2,3-dihydro-1-benzofuran-6-yl 3-cyanobenzenesulfonate; Rattus norvegicus [Pisani 2013]
- (3E)-3-[2-(methylamino)-2-oxoethylidene]-2,3-dihydro-1-benzofuran-6-yl 3-fluorobenzenesulfonate (6% inhibition of isoform MAO-B at 0.01 mM); Rattus norvegicus [Pisani 2013]
- (3E)-3-[2-(methylamino)-2-oxoethylidene]-2,3-dihydro-1-benzofuran-6-yl 4-(methylsulfonyl)benzenesulfonate (6%inhibition of isoform MAO-B at 0.01 mM); Rattus norvegicus [Pisani 2013]
- (3E)-3-[2-(methylamino)-2-oxoethylidene]-2,3-dihydro-1-benzofuran-6-yl 4-acetylbenzenesulfonate (13% inhibition of isoform MAO-B at 0.01 mM); Rattus norvegicus [Pisani 2013]
- (3E)-3-[2-(methylamino)-2-oxoethylidene]-2,3-dihydro-1-benzofuran-6-yl 4-chlorobenzenesulfonate; Rattus norvegicus [Pisani 2013]
- (3E)-3-[2-(methylamino)-2-oxoethylidene]-2,3-dihydro-1-benzofuran-6-yl 4-cyanobenzenesulfonate (6% inhibition of isoform MAO-B at 0.01 mM); Rattus norvegicus [Pisani 2013]
- (3E)-3-[2-(methylamino)-2-oxoethylidene]-2,3-dihydro-1-benzofuran-6-yl 4-methoxybenzenesulfonate (5% inhibition of isoform MAO-B at 0.01 mM); Rattus norvegicus [Pisani 2013]
- (3E)-3-[2-(methylamino)-2-oxoethylidene]-2,3-dihydro-1-benzofuran-6-yl 4-nitrobenzenesulfonate (10% inhibition of isoform MAO-B at 0.01 mM); Rattus norvegicus [Pisani 2013]
- (3E)-3-[2-(methylamino)-2-oxoethylidene]-2,3-dihydro-1-benzofuran-6-yl 5-chlorothiophene-2-sulfonate (2% inhibition of isoform MAO-B at 0.01 mM); Rattus norvegicus [Pisani 2013]
- (3E)-3-[2-(methylamino)-2-oxoethylidene]-2,3-dihydro-1-benzofuran-6-yl benzenesulfonate; Rattus norvegicus [Pisani 2013]
- (3E)-7-hydroxy-3-[(4-methoxyphenyl)methylidene]-2,3-dihydro-4H-1-benzopyran-4-one; Homo sapiens [Sun 2013]
- (3E)-7-methyl-3-[2-(methylamino)-2-oxoethylidene]-2,3-dihydro-1-benzofuran-6-yl 3,3,3-trifluoropropane-1-sulfonate; Rattus norvegicus [Pisani 2013]
- (3E)-7-methyl-3-[2-(methylamino)-2-oxoethylidene]-2,3-dihydro-1-benzofuran-6-yl 3-chlorobenzenesulfonate; Rattus norvegicus [Pisani 2013]
- (3E)-7-methyl-3-[2-(methylamino)-2-oxoethylidene]-2,3-dihydro-1-benzofuran-6-yl 4-cyanobenzenesulfonate; Rattus norvegicus [Pisani 2013]
- (3E)-7-methyl-3-[2-(methylamino)-2-oxoethylidene]-2,3-dihydro-1-benzofuran-6-yl 4-methoxybenzenesulfonate (17% inhibition of isoform MAO-B at 0.01 mM); Rattus norvegicus [Pisani 2013]
- (3E)-7-methyl-3-[2-(methylamino)-2-oxoethylidene]-2,3-dihydro-1-benzofuran-6-yl benzenesulfonate (6% inhibition of isoform MAO-B at 0.01 mM); Rattus norvegicus [Pisani 2013]
- (4-[[bis(methylene)(4-methylphenyl)-lambda6-sulfanyl]oxy]phenoxy)hydrazine (0.1 mM, complete inhibition); Rattus norvegicus [Dar 2005]
- (4Z)-1-benzyl-4-[(2E)-(1-phenylethylidene)hydrazinylidene]-3,4-dihydro-2lambda6,1-benzothiazine-2,2(1H)-dione; Homo sapiens [Ahmad 2018]
- (4Z)-1-benzyl-4-[(2E)-(cyclopentylmethylidene)hydrazinylidene]-3,4-dihydro-2lambda6,1-benzothiazine-2,2(1H)-dione; Homo sapiens [Ahmad 2018]
- (4Z)-1-benzyl-4-[(2E)-[(2-bromophenyl)methylidene]hydrazinylidene]-3,4-dihydro-2lambda6,1-benzothiazine-2,2(1H)-dione; Homo sapiens [Ahmad 2018]
- (4Z)-1-benzyl-4-[(2E)-[(2-chlorophenyl)methylidene]hydrazinylidene]-3,4-dihydro-2lambda6,1-benzothiazine-2,2(1H)-dione; Homo sapiens [Ahmad 2018]
- (4Z)-1-benzyl-4-[(2E)-[(2-hydroxy-3-methoxyphenyl)methylidene]hydrazinylidene]-3,4-dihydro-2lambda6,1-benzothiazine-2,2(1H)-dione; Homo sapiens [Ahmad 2018]
- (4Z)-1-benzyl-4-[(2E)-[(2-nitrophenyl)methylidene]hydrazinylidene]-3,4-dihydro-2lambda6,1-benzothiazine-2,2(1H)-dione; Homo sapiens [Ahmad 2018]
- (4Z)-1-benzyl-4-[(2E)-[(3-hydroxyphenyl)methylidene]hydrazinylidene]-3,4-dihydro-2lambda6,1-benzothiazine-2,2(1H)-dione; Homo sapiens [Ahmad 2018]
- (4Z)-1-benzyl-4-[(2E)-[(3-methylphenyl)methylidene]hydrazinylidene]-3,4-dihydro-2lambda6,1-benzothiazine-2,2(1H)-dione; Homo sapiens [Ahmad 2018]
- (4Z)-1-benzyl-4-[(2E)-[(4-bromophenyl)methylidene]hydrazinylidene]-3,4-dihydro-2lambda6,1-benzothiazine-2,2(1H)-dione; Homo sapiens [Ahmad 2018]
- (4Z)-1-benzyl-4-[(2E)-[(4-chlorophenyl)methylidene]hydrazinylidene]-3,4-dihydro-2lambda6,1-benzothiazine-2,2(1H)-dione; Homo sapiens [Ahmad 2018]
- (4Z)-1-benzyl-4-[(2E)-[(4-hydroxy-3-methoxyphenyl)methylidene]hydrazinylidene]-3,4-dihydro-2lambda6,1-benzothiazine-2,2(1H)-dione; Homo sapiens [Ahmad 2018]
- (4Z)-1-benzyl-4-[(2E)-[(4-hydroxyphenyl)methylidene]hydrazinylidene]-3,4-dihydro-2lambda6,1-benzothiazine-2,2(1H)-dione; Homo sapiens [Ahmad 2018]
- (4Z)-1-benzyl-4-[(2E)-[(4-methylphenyl)methylidene]hydrazinylidene]-3,4-dihydro-2lambda6,1-benzothiazine-2,2(1H)-dione; Homo sapiens [Ahmad 2018]
- (4Z)-1-benzyl-4-[(2E)-[(4-nitrophenyl)methylidene]hydrazinylidene]-3,4-dihydro-2lambda6,1-benzothiazine-2,2(1H)-dione; Homo sapiens [Ahmad 2018]
- (4Z)-1-benzyl-4-[(2E)-[1-(2,4-dichlorophenyl)ethylidene]hydrazinylidene]-3,4-dihydro-2lambda6,1-benzothiazine-2,2(1H)-dione; Homo sapiens [Ahmad 2018]
- (4Z)-1-benzyl-4-[(2E)-[1-(4-chlorophenyl)ethylidene]hydrazinylidene]-3,4-dihydro-2lambda6,1-benzothiazine-2,2(1H)-dione; Homo sapiens [Ahmad 2018]
- (4Z)-1-benzyl-4-[(2E)-[1-(4-fluorophenyl)ethylidene]hydrazinylidene]-3,4-dihydro-2lambda6,1-benzothiazine-2,2(1H)-dione; Homo sapiens [Ahmad 2018]
- (4Z)-1-benzyl-4-[(2E)-[1-(5-chloro-2-hydroxyphenyl)ethylidene]hydrazinylidene]-3,4-dihydro-2lambda6,1-benzothiazine-2,2(1H)-dione; Homo sapiens [Ahmad 2018]
- (4Z)-1-benzyl-4-[(2E)-[1-(furan-2-yl)ethylidene]hydrazinylidene]-3,4-dihydro-2lambda6,1-benzothiazine-2,2(1H)-dione; Homo sapiens [Ahmad 2018]
- (4Z)-1-benzyl-4-[(2E)-[1-(pyridin-2-yl)ethylidene]hydrazinylidene]-3,4-dihydro-2lambda6,1-benzothiazine-2,2(1H)-dione; Homo sapiens [Ahmad 2018]
- (4Z)-1-benzyl-4-[(2E)-benzylidenehydrazinylidene]-3,4-dihydro-2lambda6,1-benzothiazine-2,2(1H)-dione; Homo sapiens [Ahmad 2018]
- (4Z)-4-[(2E)-[1-(2-aminophenyl)ethylidene]hydrazinylidene]-1-benzyl-3,4-dihydro-2lambda6,1-benzothiazine-2,2(1H)-dione; Homo sapiens [Ahmad 2018]
- (5R)-3-(3-fluoro-4-morpholin-4-ylphenyl)-5-(hydroxymethyl)-1,3-oxazolidin-2-one; Homo sapiens [Jones 2005]
- (5R)-3-[3-fluoro-4-(4-pyrazin-2-ylpiperazin-1-yl)phenyl]-5-(hydroxymethyl)-1,3-oxazolidin-2-one; Homo sapiens [Jones 2005]
- (5R)-3-[4-(4-bromo-1H-imidazol-1-yl)-3-fluorophenyl]-5-(hydroxymethyl)-1,3-oxazolidin-2-one; Homo sapiens [Jones 2005]
- (5R,5'R)-3,3'-[1,4-diazepane-1,4-diylbis(3-fluorobenzene-4,1-diyl)]bis[5-(hydroxymethyl)-1,3-oxazolidin-2-one] (IC50: 0.001mM, at 0.15 mM kynuramine); Homo sapiens [Jones 2005]
- (5S)-5-(aminomethyl)-3-(3-fluoro-4-morpholin-4-ylphenyl)-1,3-oxazolidin-2-one; Homo sapiens [Jones 2005]
- (5S)-5-(aminomethyl)-3-[3-fluoro-4-(4-pyrazin-2-ylpiperazin-1-yl)phenyl]-1,3-oxazolidin-2-one; Homo sapiens [Jones 2005]
- (5S)-5-(aminomethyl)-3-[4-(4-bromo-1H-imidazol-1-yl)-3-fluorophenyl]-1,3-oxazolidin-2-one; Homo sapiens [Jones 2005]
- (5Z)-3-(2-aminoethyl)-5-(2-methoxybenzylidene)-1,3-thiazolidine-2,4-dione (L136468, binding mode, overview); Homo sapiens [Geldenhuys 2010]
- (5Z)-3-(2-aminoethyl)-5-(4-ethoxybenzylidene)-1,3-thiazolidine-2,4-dione (A6355); Homo sapiens [Geldenhuys 2010]
- (5Z)-3-(2-aminoethyl)-5-[4-(dimethylamino)benzylidene]-1,3-thiazolidine-2,4-dione (L136662); Homo sapiens [Geldenhuys 2010]
- (5Z)-5-(quinoxalin-6-ylmethylidene)-1,3-thiazolidine-2,4-dione (AS605240, binding mode, overview); Homo sapiens [Geldenhuys 2010]
- (6-benzyloxy-2-naphthyl)-2-aminopropane; Rattus norvegicus [Vilches-Herrera 2009]
- (6-butoxy-2-naphthyl)-2-aminopropane; Rattus norvegicus [Vilches-Herrera 2009]
- (6-ethoxy-2-naphthyl)-2-aminopropane; Rattus norvegicus [Vilches-Herrera 2009]
- (6-methoxy-2-naphthyl)-2-aminopropane; Rattus norvegicus [Vilches-Herrera 2009]
- (6-methylthio-2-naphthyl)isopropylamine; Rattus norvegicus [Vilches-Herrera 2009]
- (6-propoxy-2-naphthyl)-2-aminopropane; Rattus norvegicus [Vilches-Herrera 2009]
- (7-[(3-chlorobenzyl)oxy]-2-oxo-2H-chromen-4-yl)acetonitrile; Rattus norvegicus [Pisani 2009]
- (7-benzyloxy-2-oxo-2H-chromen-4-yl)acetonitrile; Rattus norvegicus [Pisani 2009]
- (aminomethyl)trimethylsilane; Homo sapiens [Newton-Vinson 2000]
- (E)-1-(2,3-dimethoxy-6-methylphenyl)-N-(prop-2-yn-1-yl)methanimine; Homo sapiens [Jia 2010]
- (E)-1-(2,3-dimethylphenyl)-N-(prop-2-yn-1-yl)methanimine; Homo sapiens [Jia 2010]
- (E)-1-(2-chloro-4-fluorophenyl)-N-(prop-2-yn-1-yl)methanimine; Homo sapiens [Jia 2010]
- (E)-1-(2-chloroquinolin-3-yl)-N-(prop-2-yn-1-yl)methanimine; Homo sapiens [Jia 2010]
- (E)-1-(4-methoxy-2,3-dimethylphenyl)-N-(prop-2-yn-1-yl)methanimine; Homo sapiens [Jia 2010]
- (E)-1-(4-phenoxyphenyl)-N-(prop-2-yn-1-yl)methanimine; Homo sapiens [Jia 2010]
- (E)-1-(5-bromo-2-methoxyphenyl)-N-(prop-2-yn-1-yl)methanimine; Homo sapiens [Jia 2010]
- (E)-1-phenyl-N-(prop-2-yn-1-yl)methanimine; Homo sapiens [Jia 2010]
- (E)-2-(4-fluorophenethyl)-3-fluoroallylamine; Rattus norvegicus [Carpene 2008]
- (E)-3-(2-methoxybenzylidene)-7-(6-(1,2,3,4-tetrahydroacridin-9-ylamino)hexyloxy)chroman-4-one; Homo sapiens [Sun 2013]
- (E)-3-(3,4-dimethoxybenzylidene)-7-(6-(1,2,3,4-tetrahydroacridin-9-ylamino)hexyloxy)chroman-4-one; Homo sapiens [Sun 2013]
- (E)-3-(3-methoxybenzylidene)-7-(6-(1,2,3,4-tetrahydroacridin-9-ylamino)hexyloxy)chroman-4-one; Homo sapiens [Sun 2013]
- (E)-3-(4-(diethylamino)benzylidene)-7-(6-(1,2,3,4-tetrahydroacridin-9-ylamino)hexyloxy)chroman-4-one; Homo sapiens [Sun 2013]
- (E)-3-(4-(dimethylamino)benzylidene)-7-(6-(1,2,3,4-tetrahydroacridin-9-ylamino)hexyloxy)chroman-4-one; Homo sapiens [Sun 2013]
- (E)-3-(4-chlorobenzylidene)-7-(6-(1,2,3,4-tetrahydroacridin-9-ylamino)hexyloxy)chroman-4-one; Homo sapiens [Sun 2013]
- (E)-3-(4-fluorobenzylidene)-7-(6-(1,2,3,4-tetrahydroacridin-9-ylamino)hexyloxy)chroman-4-one; Homo sapiens [Sun 2013]
- (E)-3-(4-methoxybenzylidene)-7-(10-(1,2,3,4-tetrahydroacridin-9-ylamino)hexyloxy)chroman-4-one; Homo sapiens [Sun 2013]
- (E)-3-(4-methoxybenzylidene)-7-(5-(1,2,3,4-tetrahydroacridin-9-ylamino)pentyloxy)chroman-4-one; Homo sapiens [Sun 2013]
- (E)-3-(4-methoxybenzylidene)-7-(6-(1,2,3,4-tetrahydroacridin-9-ylamino)hexyloxy)chroman-4-one; Homo sapiens [Sun 2013]
- (E)-3-(4-methoxybenzylidene)-7-(8-(1,2,3,4-tetrahydroacridin-9-ylamino)hexyloxy)chroman-4-one; Homo sapiens [Sun 2013]
- (E)-3-(4-methoxybenzylidene)-7-(9-(1,2,3,4-tetrahydroacridin-9-ylamino)hexyloxy)chroman-4-one; Homo sapiens [Sun 2013]

References:
[Newton-Vinson 2000] Newton-Vinson, P.; Hubalek, F.; Edmondson, D.E. High-level expression of human liver monoamine oxidase B in Pichia pastoris (2000), Protein Expr. Purif., 20, 334-345.
[Youdim 1987] Youdim, M.B.H.; Tenne, M. Assay and purification of liver monoamine oxidase (1987), Methods Enzymol., 142, 617-627.
[Markoglou 2004] Markoglou, N.; Hsuesh, R.; Wainer, I.W. Immobilized enzyme reactors based upon the flavoenzymes monoamine oxidase A and B (2004), J. Chromatogr. B, 804, 295-302.
[Ucar 2005] Ucar, G.; Tas, C.; Tuemer, A. Monoamine oxidase inhibitory activities of the scorpion Mesobuthus gibbosus (Buthidae) venom peptides (2005), Toxicon, 45, 43-52.
[Jones 2005] Jones, T.Z.; Fleming, P.; Eyermann, C.J.; Gravestock, M.B.; Ramsay, R.R. Orientation of oxazolidinones in the active site of monoamine oxidase (2005), Biochem. Pharmacol., 70, 407-416.
[Tao 2005] Tao, G.; Irie, Y.; Li, D.J.; Keung, W.M. Eugenol and its structural analogs inhibit monoamine oxidase A and exhibit antidepressant-like activity (2005), Bioorg. Med. Chem., 13, 4777-4788.
[Novaroli 2005] Novaroli, L.; Reist, M.; Favre, E.; Carotti, A.; Catto, M.; Carrupt, P.A. Human recombinant monoamine oxidase B as reliable and efficient enzyme source for inhibitor screening (2005), Bioorg. Med. Chem., 13, 6212-6217.
[Hubalek 2005] Hubalek, F.; Binda, C.; Khalil, A.; Li, M.; Mattevi, A.; Castagnoli, N.; Edmondson, D.E. Demonstration of isoleucine 199 as a structural determinant for the selective inhibition of human monoamine oxidase B by specific reversible inhibitors (2005), J. Biol. Chem., 280, 15761-15766.
[Dar 2005] Dar, A.; Khan, K.M.; Ateeq, H.S.; Khan, S.; Rahat, S.; Perveen, S.; Supuran, C.T. Inhibition of monoamine oxidase-A activity in rat brain by synthetic hydrazines: structure-activity relationship (SAR) (2005), J. Enzyme Inhib. Med. Chem., 20, 269-274.
[Palaska 2008] Palaska, E.; Aydin, F.; Ucar, G.; Erol, D. Synthesis and monoamine oxidase inhibitory activities of 1-thiocarbamoyl-3,5-diphenyl-4,5-dihydro-1H-pyrazole derivatives (2008), Arch. Pharm., 341, 209-215.
[Upadhyay 2008a] Upadhyay, A.K.; Wang, J.; Edmondson, D.E. Comparison of the structural properties of the active site cavities of human and rat monoamine oxidase A and B in their soluble and membrane-bound forms (2008), Biochemistry, 47, 526-536.
[Dunkel 2008] Dunkel, P.; Gelain, A.; Barlocco, D.; Haider, N.; Gyires, K.; Sperlagh, B.; Magyar, K.; Maccioni, E.; Fadda, A.; Matyus, P. Semicarbazide-sensitive amine oxidase/vascular adhesion protein 1: recent developments concerning substrates and inhibitors of a promising therapeutic target (2008), Curr. Med. Chem., 15, 1827-1839.
[Chimenti 2007] Chimenti, F.; Maccioni, E.; Secci, D.; Bolasco, A.; Chimenti, P.; Granese, A.; Befani, O.; Turini, P.; Alcaro, S.; Ortuso, F.; Cardia, M.C.; Distinto, S. Selective inhibitory activity against MAO and molecular modeling studies of 2-thiazolylhydrazone derivatives (2007), J. Med. Chem., 50, 707-712.
[La Regina 2007] La Regina, G.; Silvestri, R.; Artico, M.; Lavecchia, A.; Novellino, E.; Befani, O.; Turini, P.; Agostinelli, E. New pyrrole inhibitors of monoamine oxidase: synthesis, biological evaluation, and structural determinants of MAO-A and MAO-B selectivity (2007), J. Med. Chem., 50, 922-931.
[Wang 2007] Wang, J.; Edmondson, D.E. Do monomeric vs dimeric forms of MAO-A make a difference? A direct comparison of the catalytic properties of rat and human MAO-As (2007), J. Neural Transm., 114, 721-724.
[Carpene 2008] Carpene, C.; Abello, V.; Iffiu-Soltesz, Z.; Mercier, N.; Feve, B.; Valet, P. Limitation of adipose tissue enlargement in rats chronically treated with semicarbazide-sensitive amine oxidase and monoamine oxidase inhibitors (2008), Pharmacol. Res., 57, 426-434.
[Lee 2008b] Lee, S.A.; Hwang, J.S.; Han, X.H.; Lee, C.; Lee, M.H.; Choe, S.G.; Hong, S.S.; Lee, D.; Lee, M.K.; Hwang, B.Y. Methylpiperate derivatives from Piper longum and their inhibition of monoamine oxidase (2008), Arch. Pharm. Res., 31, 679-683.
[Gooden 2008] Gooden, D.M.; Schmidt, D.M.; Pollock, J.A.; Kabadi, A.M.; McCafferty, D.G. Facile synthesis of substituted trans-2-arylcyclopropylamine inhibitors of the human histone demethylase LSD1 and monoamine oxidases A and B (2008), Bioorg. Med. Chem. Lett., 18, 3047-3051.
[Van der Walt 2009] Van der Walt, E.M.; Milczek, E.M.; Malan, S.F.; Edmondson, D.E.; Castagnoli, N.; Bergh, J.J.; Petzer, J.P. Inhibition of monoamine oxidase by (E)-styrylisatin analogues (2009), Bioorg. Med. Chem. Lett., 19, 2509-2513.
[MacKenzie 2008b] MacKenzie, E.M.; Fassihi, A.; Davood, A.; Chen, Q.H.; Rauw, G.; Rauw, G.; Knaus, E.E.; Baker, G.B. N-Propynyl analogs of beta-phenylethylidenehydrazines: synthesis and evaluation of effects on glycine, GABA, and monoamine oxidase (2008), Bioorg. Med. Chem., 16, 8254-8263.
[Vilches-Herrera 2009] Vilches-Herrera, M.; Miranda-Sepulveda, J.; Rebolledo-Fuentes, M.; Fierro, A.; Luehr, S.; Iturriaga-Vasquez, P.; Cassels, B.K.; Reyes-Parada, M. Naphthylisopropylamine and N-benzylamphetamine derivatives as monoamine oxidase inhibitors (2009), Bioorg. Med. Chem., 17, 2452-2460.
[Prins 2009] Prins, L.H.; Petzer, J.P.; Malan, S.F. Synthesis and in vitro evaluation of pteridine analogues as monoamine oxidase B and nitric oxide synthase inhibitors (2009), Bioorg. Med. Chem., 17, 7523-7530.
[Wu 2009] Wu, J.B.; Chen, K.; Li, Y.; Lau, Y.F.; Shih, J.C. Regulation of monoamine oxidase A by the SRY gene on the Y chromosome (2009), FASEB J., 23, 4029-4038.
[Perez-Neri 2009] Perez-Neri, I.; Montes, S.; Rios, C. Inhibitory effect of dehydroepiandrosterone on brain monoamine oxidase activity: in vivo and in vitro studies (2009), Life Sci., 85, 652-656.
[Adjou 2008] Adjou, K.T.; Dilda, P.; Aumond, P.; Gueddari, S.; Deslys, J.P.; Dormont, D.; Seman, M. Increase of monoamine oxidase-B activity in the brain of scrapie-infected hamsters (2008), Neurochem. Int., 52, 1416-1421.
[Wang 2009b] Wang, J.; Edmondson, D.E. High-level expression and purification of rat monoamine oxidase A (MAO A) in Pichia pastoris: comparison with human MAO A (2009), Protein Expr. Purif., 70, 211-217.
[Saidemberg 2009] Saidemberg, D.M.; Ferreira, M.A.; Takahashi, T.N.; Gomes, P.C.; Cesar-Tognoli, L.M.; da Silva-Filho, L.C.; Tormena, C.F.; da Silva, G.V.; Palma, M.S. Monoamine oxidase inhibitory activities of indolylalkaloid toxins from the venom of the colonial spider Parawixia bistriata: functional characterization of PwTX-I (2009), Toxicon, 54, 717-724.
[Iagodina 2008] Iagodina, O. Comparative study of catalytic properties of mink and rat liver monoamine oxidase (2008), Zh. Evol. Biokhim. Fiziol., 44, 570-576.
[Ravikumar 2010] Ravikumar, K.; Sridhar, B. Two polymorphs of safinamide, a selective and reversible inhibitor of monoamine oxidase B (2010), Acta Crystallogr. Sect. C, 66, o317-o320.
[Edmondson 2009] Edmondson, D.E.; Binda, C.; Wang, J.; Upadhyay, A.K.; Mattevi, A. Molecular and mechanistic properties of the membrane-bound mitochondrial monoamine oxidases (2009), Biochemistry, 48, 4220-4230.
[Jia 2010] Jia, Z.; Wei, S.; Zhu, Q. Monoamine oxidase inhibitors: benzylidene-prop-2-ynyl-amines analogues (2010), Biol. Pharm. Bull., 33, 725-728.
[Geldenhuys 2010] Geldenhuys, W.J.; Darvesh, A.S.; Funk, M.O.; Van der Schyf, C.J.; Carroll, R.T. Identification of novel monoamine oxidase B inhibitors by structure-based virtual screening (2010), Bioorg. Med. Chem. Lett., 20, 5295-5298.
[Goekhan-Kelekci 2009] Goekhan-Kelekci, N.; Simsek, O.O.; Ercan, A.; Yelekci, K.; Sahin, Z.S.; I?ik, S.; Ucar, G.; Bilgin, A.A. Synthesis and molecular modeling of some novel hexahydroindazole derivatives as potent monoamine oxidase inhibitors (2009), Bioorg. Med. Chem., 17, 6761-6772.
[Luehr 2010] Luehr, S.; Vilches-Herrera, M.; Fierro, A.; Ramsay, R.R.; Edmondson, D.E.; Reyes-Parada, M.; Cassels, B.K.; Iturriaga-Vasquez, P. 2-Arylthiomorpholine derivatives as potent and selective monoamine oxidase B inhibitors (2010), Bioorg. Med. Chem., 18, 1388-1395.
[Chimenti 2010b] Chimenti, F.; Bolasco, A.; Secci, D.; Chimenti, P.; Granese, A.; Carradori, S.; Yanez, M.; Orallo, F.; Ortuso, F.; Alcaro, S. Investigations on the 2-thiazolylhydrazyne scaffold: synthesis and molecular modeling of selective human monoamine oxidase inhibitors (2010), Bioorg. Med. Chem., 18, 5715-5723.
[Prins 2010] Prins, L.H.; Petzer, J.P.; Malan, S.F. Inhibition of monoamine oxidase by indole and benzofuran derivatives (2010), Eur. J. Med. Chem., 45, 4458-4466.
[Maccioni 2010] Maccioni, E.; Alcaro, S.; Orallo, F.; Cardia, M.C.; Distinto, S.; Costa, G.; Yanez, M.; Sanna, M.L.; Vigo, S.; Meleddu, R.; Secci, D. Synthesis of new 3-aryl-4,5-dihydropyrazole-1-carbothioamide derivatives. An investigation on their ability to inhibit monoamine oxidase (2010), Eur. J. Med. Chem., 45, 4490-4498.
[BRENDA reference 712076] BRENDA reference 712076 
[Chimenti 2009a] Chimenti, F.; Secci, D.; Bolasco, A.; Chimenti, P.; Bizzarri, B.; Granese, A.; Carradori, S.; Yanez, M.; Orallo, F.; Ortuso, F.; Alcaro, S. Synthesis, molecular modeling, and selective inhibitory activity against human monoamine oxidases of 3-carboxamido-7-substituted coumarins (2009), J. Med. Chem., 52, 1935-1942.
[Chimenti 2009b] Chimenti, F.; Fioravanti, R.; Bolasco, A.; Chimenti, P.; Secci, D.; Rossi, F.; Yanez, M.; Orallo, F.; Ortuso, F.; Alcaro, S. Chalcones: a valid scaffold for monoamine oxidases inhibitors (2009), J. Med. Chem., 52, 2818-2824.
[Pisani 2009] Pisani, L.; Muncipinto, G.; Miscioscia, T.F.; Nicolotti, O.; Leonetti, F.; Catto, M.; Caccia, C.; Salvati, P.; Soto-Otero, R.; Mendez-Alvarez, E.; Passeleu, C.; Carotti, A. Discovery of a novel class of potent coumarin monoamine oxidase B inhibitors: development and biopharmacological profiling of 7-[(3-chlorobenzyl)oxy]-4-[(methylamino)methyl]-2H-chromen-2-one methanesulfonate (NW-1772) as a highly potent, selective, revers (2009), J. Med. Chem., 52, 6685-6706.
[Ramsay 2011] Ramsay, R.R.; Olivieri, A.; Holt, A. An improved approach to steady-state analysis of monoamine oxidases (2011), J. Neural Transm., 118, 1003-1019.
[Aldeco 2011] Aldeco, M.; Arslan, B.K.; Edmondson, D.E. Catalytic and inhibitor binding properties of zebrafish monoamine oxidase (zMAO): comparisons with human MAO A and MAO B (2011), Comp. Biochem. Physiol. B, 159, 78-83.
[Yagodina 2010] Yagodina, O.; Basova, I. Comparative enzymological study of catalytic properties of liver monoamine oxidases in frogs (2010), J. Evol. Biochem. Physiol., 46, 350-356.
[Pisani 2013] Pisani, L.; Barletta, M.; Soto-Otero, R.; Nicolotti, O.; Mendez-Alvarez, E.; Catto, M.; Introcaso, A.; Stefanachi, A.; Cellamare, S.; Altomare, C.; Carotti, A. Discovery, biological evaluation, and structure-activity and -selectivity relationships of 6'-substituted (E)-2-(benzofuran-3(2H)-ylidene)-N-methylacetamides, a novel class of potent and selective monoamine oxidase inhibitors (2013), J. Med. Chem., 56, 2651-2664.
[Mathew 2015] Mathew, B.; Mathew, G.E.; Ucar, G.; Baysal, I.; Suresh, J.; Vilapurathu, J.K.; Prakasan, A.; Suresh, J.K.; Thomas, A. Development of fluorinated methoxylated chalcones as selective monoamine oxidase-B inhibitors Synthesis, biochemistry and molecular docking studies (2015), Bioorg. Chem., 62, 22-29 .
[Sun 2013] Sun, Y.; Chen, J.; Chen, X.; Huang, L.; Li, X. Inhibition of cholinesterase and monoamine oxidase-B activity by tacrine-homoisoflavonoid hybrids (2013), Bioorg. Med. Chem., 21, 7406-7417 .
[Basova 2013b] Basova, I.; Yagodina, O. Enzymologic characteristics of monoamine oxidase from liver of the skipjack tuna Katsuwonus pelamis (2013), J. Evol. Biochem. Physiol., 49, 562-569 .
[Qazi 2021] Qazi, S.; Naz, A.; Hameed, A.; Osra, F.; Jalil, S.; Iqbal, J.; Shah, S.; Mirza, A. Semicarbazones, thiosemicarbazone, thiazole and oxazole analogues as monoamine oxidase inhibitors Synthesis, characterization, biological evaluation, molecular docking, and kinetic studies (2021), Bioorg. Chem., 115, 116165 .
[Ahmad 2018] Ahmad, S.; Zaib, S.; Jalil, S.; Shafiq, M.; Ahmad, M.; Sultan, S.; Iqbal, M.; Aslam, S.; Iqbal, J. Synthesis, characterization, monoamine oxidase inhibition, molecular docking and dynamic simulations of novel 2,1-benzothiazine-2,2-dioxide derivatives (2018), Bioorg. Chem., 80, 498-510 .
[Chirkova 2018] Chirkova, Z.; Kabanova, M.; Filimonov, S.; Abramov, I.; Petzer, A.; Engelbrecht, I.; Petzer, J.; Yu Suponitsky, K.; Veselovsky, A. An investigation of the monoamine oxidase inhibition properties of pyrrolo[3,4-f]indole-5,7-dione and indole-5,6-dicarbonitrile derivatives (2018), Drug Dev. Res., 79, 81-93 .
[Herraiz 2018] Herraiz, T.; Flores, A.; Fernandez, L. Analysis of monoamine oxidase (MAO) enzymatic activity by high-performance liquid chromatography-diode array detection combined with an assay of oxidation with a peroxidase and its application to MAO inhibitors from foods and plants (2018), J. Chromatogr. B Analyt. Technol. Biomed. Life Sci., 1073, 136-144 .